Target: SEC14L1
Organism: Homo sapiens
Identifier: Q92503
Protein name: SEC14-like protein 1

Regulation collected from pathway and interaction resources:
- MYC (Myc proto-oncogene protein) inhibits SEC14L1 [SPIKE; PMID 17093053]
- AR (Androgen receptor) regulates transcription of SEC14L1 [HTRIdb; PMID 20610535]
- STAT1 (Signal transducer and activator of transcription 1-alpha/beta) regulates transcription of SEC14L1 [PAZAR, ReMap, DoRothEA confidence B; PMID 17558387]

Intercellular roles and location: intracellular